Organism: Bradyrhizobium sp. (strain BTAi1 / ATCC BAA-1182)

Sub-pathway: alpha-ribazole from 5,6-dimethylbenzimidazole
Step 1 of 2: Nicotinate-nucleotide--dimethylbenzimidazole phosphoribosyltransferase, gene cobT (BBta_3133), UniProt A5EGF4, EC 2.4.2.21
  5,6-dimethylbenzimidazole + nicotinate beta-D-ribonucleotide = alpha-ribazole 5'-phosphate + nicotinate + H(+) [RHEA:11196]
  Evidence for the pathway: by sequence model

Pathway: alpha-ribazole biosynthesis (nucleoside biosynthesis) in Bradyrhizobium sp. (strain BTAi1 / ATCC BAA-1182).
